Curated chemical-gene interactions, Comparative Toxicogenomics Database
Organism: Branchiostoma floridae

The compound results in increased expression of mRNA:
- HOX1, NOTCH1, PAX1, PITX, WNT3 (PMID 15576409)

The compound affects the expression of mRNA:
- PAX1 (PMID 8674422)

Compound: Tretinoin (MeSH D014212)
